Organism: Homo sapiens
Source: ICELLNET complex, family

Members (45):
ADGRA2, EGFR, FZD1, FZD10, FZD2, FZD3, FZD4, FZD5, FZD6, FZD7, FZD8, FZD9, KREMEN1, LGR4, LGR5, LGR6, LRP4, LRP5, LRP6, NAP1L1, RECK, ROR1, ROR2, RSPO1, RSPO2, RSPO3, RSPO4, SOST, WIF1, WNT1, WNT10A, WNT10B, WNT2, WNT2B, WNT3, WNT3A, WNT4, WNT5A, WNT5B, WNT7A, WNT7B, WNT8A, WNT8B, WNT9A, WNT9B

Category: Wnt pathway